nafazatrom
organism not stated, Comparative Toxicogenomics Database, MeSH C018845

Nafazatrom results in decreased activity of protein:
- ALOX5 (PMID 3145369)
